Ptgfrn: innate immunity interactions
Curated in InnateDB. Organism: Mus musculus.

- Egr2 interacts with Ptgfrn (physical association; Ptgfrn dna). chromatin immunoprecipitation assay, CD4-positive helper T cell, lymphoid tissue, PMID 23548837